OTU1 (SGD:S000001850)
GO-CAM causal activity model. Organism: Saccharomyces cerevisiae S288C.

Annotated activities:
- OTU1 has cysteine-type deubiquitinase activity; part of positive regulation of proteasomal ubiquitin-dependent protein catabolic process; part of protein deubiquitination [PMID 4179502, PMID 41795027]
- OTU1 has cysteine-type deubiquitinase activity [PMID 16427015]
- OTU1 acts in regulation of DNA-templated transcription [PMID 15755922]
- OTU1 acts in protein deubiquitination [PMID 16427015]
- OTU1 has zinc ion binding [PMID 30358795]
Other statements:
- OTU1 (located in cytoplasm) [PMID 14562095]
- OTU1 (located in nucleus) [PMID 14562095]